Osilodrostat phosphate (JAN/USAN)
KEGG drug D11062
Also called: Isturisa (TN)

Properties
* Formula: C13H10FN3. H3PO4
* Exact mass: 325.0628
* Mol weight: 325.23

Efficacy
* Antihypertensive, Steroid 11-beta-hydroxylase inhibitor

Diseases
* Cushing's disease

Targets
* CYP11B2

Pathways of the targets
* Steroid hormone biosynthesis (hsa00140)
* Aldosterone synthesis and secretion (hsa04925)

Networks
* Steroid hormone biosynthesis (nt06019)
* CRH-ACTH-cortisol signaling (nt06310)

Metabolism
* Enzyme: CYP3A4, CYP2B6, CYP2D6, UGT

Class
* Metabolizing enzyme substrate
* DG02919  CYP2B6 substrate
* DG01644  CYP2D6 substrate
* DG01633  CYP3A/CYP3A4 substrate
* DG02913  CYP3A4 substrate
* DG02924  UGT substrate

Classification
* Anatomical Therapeutic Chemical (ATC) classification > H SYSTEMIC HORMONAL PREPARATIONS, EXCL. SEX HORMONES AND INSULINS > H02 CORTICOSTEROIDS FOR SYSTEMIC USE > H02C ANTIADRENAL PREPARATIONS > H02CA Anticorticosteroids > H02CA02 Osilodrostat
* USP drug classification > Hormonal Agents, Suppressant (Pituitary) > Osilodrostat
* Therapeutic category of drugs in Japan > 2  Agents affecting individual organs > 24  Hormones > 249  Miscellaneous > 2499  Others
* Drug groups > Metabolizing enzyme substrate > DG02919  CYP2B6 substrate > DG02839  Osilodrostat
* Drug groups > Metabolizing enzyme substrate > DG01644  CYP2D6 substrate > DG02839  Osilodrostat
* Drug groups > Metabolizing enzyme substrate > DG01633  CYP3A/CYP3A4 substrate > DG02913  CYP3A4 substrate > DG02839  Osilodrostat
* Drug groups > Metabolizing enzyme substrate > DG02924  UGT substrate > DG02839  Osilodrostat
* Target-based classification of drugs > Enzymes > Oxidoreductases (EC1) > Cytochrome P450 > CYP11B2
* New drug approvals in the USA [br08319.html] > New molecular entities and new therapeutic biological products
* New drug approvals in Europe [br08329.html] > European public assessment reports (EPAR) authorised medicine
* New drug approvals in Japan [br08318.html] > Drugs with new active ingredients
* New drug approvals in the USA, Europe and Japan [br08328.html] > Approval dates by FDA, EMA and PMDA
* Drug metabolizing enzymes and transporters [br08309.html] > Drug metabolizing enzymes

Comment
* Treatment of Cushing's syndrome
* Therapeutic category: 2499
* ATC code: H02CA02
* Chemical structure group: DG02839
* Product (DG02839): D11062<JP/US>

Cross-references
* CAS: 1315449-72-9
* PubChem: 405226449
